Organism: Homo sapiens

Regulation collected from pathway and interaction resources:
NEDD4 (E3 ubiquitin-protein ligase NEDD4) inhibits [this gene product] [SIGNOR; PMID 25216516]
AR (Androgen receptor) regulates transcription of [this gene product] [HTRIdb; PMID 20610535]
RAX (Retinal homeobox protein Rx) induces transcription of [this gene product] [GOA; PMID 10625658]
Small molecules without a cited paper, each acts on [this gene product]: 5743 [CancerDrugsDB]

Intercellular roles and location: intracellular

Target: SAG
Identifier: P10523
Protein name: S-arrestin